beta-1,4-D-mannosyl-N-acetyl-D-glucosamine degradation (MetaCyc pathway; reactions matched in BKMS-react)

1. 4-O-beta-D-mannopyranosyl-N-acetyl-D-glucosamine + phosphate = N-acetyl-D-glucosamine + alpha-D-mannose 1-phosphate
   enzyme: 4-O-beta-D-mannosyl-D-glucose phosphorylase (EC 2.4.1.281); 1,4-beta-mannosyl-N-acetylglucosamine phosphorylase (EC 2.4.1.320)
   note: natural substrates
   ids: MetaCyc RXN-15203; SABIO-RK 14232; BRENDA BR50873
2. alpha-D-mannose 1-phosphate = D-mannose 6-phosphate
   enzyme: phosphoglucosamine mutase (EC 5.4.2.10) [Escherichia coli K-12 glmM; Bacillus subtilis subsp. subtilis str. 168 glmM]; phosphoglucomutase (alpha-D-glucose-1,6-bisphosphate-dependent) (EC 5.4.2.2) [Homo sapiens PGM1, PGM2; Mus musculus Pgm1, Pgm2; Saccharomyces cerevisiae S288C PGM1, PGM2; Escherichia coli K-12 pgm; Arabidopsis thaliana At1g23190, At1g70730, PGMP; Bacillus subtilis subsp. subtilis str. 168 pgcA]; phosphomannomutase (EC 5.4.2.8) [Homo sapiens PMM1, PMM2; Mus musculus Pmm1, Pmm2; Saccharomyces cerevisiae S288C SEC53; Escherichia coli K-12 manB; Arabidopsis thaliana PMM]
   note: intermediate (see [CPD:C03693]); natural substrates
   ids: KEGG R01818; MetaCyc PHOSMANMUT-RXN; SABIO-RK 69; BRENDA BR24,BS1189
3. D-Mannose 6-phosphate = D-fructose 6-phosphate
   enzyme: mannose-6-phosphate isomerase (EC 5.3.1.8) [Homo sapiens MPI; Mus musculus Mpi; Saccharomyces cerevisiae S288C PMI40; Escherichia coli K-12 manA; Arabidopsis thaliana PMI1, PMI2; Bacillus subtilis subsp. subtilis str. 168 manA, gmuF, yvyI]; glucose-6-phosphate isomerase (EC 5.3.1.9) [Homo sapiens GPI; Mus musculus Gpi; Saccharomyces cerevisiae S288C PGI1; Escherichia coli K-12 pgi; Arabidopsis thaliana PGI1, PGIC; Bacillus subtilis subsp. subtilis str. 168 pgi]
   note: natural substrates
   ids: KEGG R00772,R01819; MetaCyc MANNPISOM-RXN; SABIO-RK 1124; BRENDA BR239
Gene names in square brackets are Swiss-Prot proteins with that EC number.